Betaine biosynthesis via choline pathway in Escherichia coli (strain ATCC 8739 / DSM 1576 / NBRC 3972 / NCIMB 8545 / WDCM 00012 / Crooks)

Class: Amine and polyamine biosynthesis

Regulator: HTH-type transcriptional regulator BetI, gene betI (EcolC_3310), UniProt B1J0W4
  Function: Repressor involved in the biosynthesis of the osmoprotectant glycine betaine. It represses transcription of the choline transporter BetT and the genes of BetAB involved in the synthesis of glycine betaine (By similarity).

Sub-pathway: betaine aldehyde from choline (cytochrome c reductase route)
Step 1 of 1: Oxygen-dependent choline dehydrogenase, gene betA (EcolC_3312), UniProt B1J0W6, EC 1.1.99.1, 1.2.1.8
  choline + A = betaine aldehyde + AH2 [RHEA:17433]
  betaine aldehyde + NAD(+) + H2O = glycine betaine + NADH + 2 H(+) [RHEA:15305]
  Cofactors: FAD
  Function: Involved in the biosynthesis of the osmoprotectant glycine betaine. Catalyzes the oxidation of choline to betaine aldehyde and betaine aldehyde to glycine betaine at the same rate.
  Evidence for the pathway: by sequence model

Sub-pathway: betaine from betaine aldehyde
Step 1 of 1: Betaine aldehyde dehydrogenase, gene betB (EcolC_3311), UniProt B1J0W5, EC 1.2.1.8
  betaine aldehyde + NAD(+) + H2O => glycine betaine + NADH + 2 H(+) [RHEA:15305]
  Cofactors: K(+)
  Evidence for the pathway: by sequence model
